Regulated entity: MUS81
Type: protein
Organism: Homo sapiens
Identifier: Q96NY9
Protein name: Structure-specific endonuclease subunit MUS81

Curated causal relations that act on it:
- CSNK2A1 (Casein kinase II subunit alpha) up-regulates the activity of MUS81 by phosphorylation at Ser87 (RLQRHRTsGGDHAPD).
  Evidence (PMID 29850896; Homo sapiens, HEK-293 cell): Here, we show that the CK2 kinase phosphorylates MUS81 at Serine 87 in late-G2/mitosis, and upon mild replication stress. Phosphorylated MUS81 interacts with SLX4, and this association promotes the function of the MUS81 complex.